“Mens Sana In Corpore Sano”: Exercise and Hypothalamic ER Stress
“Mens Sana In Corpore Sano”: Exercise and Hypothalamic ER Stress. Pablo Blanco Martínez de Morentin, et al. PLoS Biol. 2010 Aug;8(8):e1000464. PMC2927527, F2

Under optimal nutrient surplus of nutrients, the chaperone BiP remains associated to the luminal surface of ER with three UPR transducer proteins (ER stress sensors: IRE1, PERK, and ATF6), maintaining them inactive. Overnutrition and lipid excess (as well as other insults, such as hypoxia, radiation, oxidative stress, viral infections, etc.) lead to impairment of normal protein folding in the ER, resulting in accumulation of unfolded proteins. In this situation, BiP preferentially binds the misfolded proteins, liberating the ER stress sensors. Dimerization and auto-phosphorylation of IRE1 triggers its endoribonuclease activity to induce cleavage of XBP1 mRNA to its spliced form XBP1s, which upregulates genes encoding chaperones and genes encoding for proteosome machinery, controlling ER-associated degradation (ERAD). PERK is activated by homodimerization and auto-phosphorylation leading to phosphorylation eIF2α, which results in attenuation of general protein translation and increased transcription of ATF4, which will induce transcription of pro-apoptotic genes such as CHOP10. ATF6 released from BiP is translocated to Golgi complex where it is cleaved by S1P/S2P proteases, releasing the 50 KDa domain, that acts as a transcription factor of gene-encoding chaperones including BiP. The overall effect of these events is an adaptive program comprising four different sequential responses, depending on the grade and persistence of the stimulated ER stress cell: (1) a transcriptional and translational attenuation, which reduces synthesis of new proteins preventing further accumulation of misfolded proteins; (2) upregulation of genes encoding ER chaperones to increase protein folding in the ER and prevent aggregation of unfolded proteins; (3) if stimuli persists, proteosome machinery is increased by transcription induction of its genes improving ERAD; and (4) if all of its processes do not rescue the cell from the ER stress and if ER stress inducers persist, genes encoding cell death and apoptosis of the cell will be induced. ATF4 and 6: activating transcription factor 4 and 6; BiP: binding immunoglobulin protein, also known as GRP78, glucose regulated protein 78 KDa; CHOP10: C/EBP homologous protein, also known as DDIT3, DNA-damage inducible transcript 3; eIF2α: eukaryotic initiation factor 2α subunit; IRE1: inositol requiring enzyme 1; PERK: PKR-like ER kinase, also known as dsRNA-dependent protein kinase like ER kinase; S1P/S2P: site-1, site-2 proteases; XBP1: X-box binding protein 1; XBP1s: X-box binding protein 1, spliced.

Automatic matches of the figure's words to Homo sapiens gene names (unchecked): ATF6, XBP1, EIF2A, ATF4
